# BRAF-KSR1-MAP2K1 complex

Organism: Homo sapiens
Source: CORUM
Cell line: HEK 293 cells
Purification: anti tag coimmunoprecipitation
Reference: PMID 18332145

IMP/BRAP (impedes mitogenic signal propagation, Ras effector and ubiquitin-protein isopeptide ligase family member) significantly inhibited the association of c-Raf with KSR1. This is in contrast to the insensitivity of KSR1·B-Raf complexes to IMP expression (PMID: 18332145). Since the authors did not specify Mek, we used isoform Mek1.

Subunits (3):
- KSR1 (kinase suppressor of ras 1): Kinase suppressor of Ras 1
- MAP2K1 (mitogen-activated protein kinase kinase 1): Dual specificity mitogen-activated protein kinase kinase 1
- BRAF (B-Raf proto-oncogene, serine/threonine kinase): Serine/threonine-protein kinase B-raf

Synonyms: BRAF-KSR-MEK complex
Functions: MAPK cascade; mitogen-activated protein kinase kinase binding; protein serine/threonine kinase binding
